Glyoxylate cycle in Leptosphaeria maculans (Blackleg fungus) (Phoma lingam)

Class: Carbohydrate metabolism

Sub-pathway: (S)-malate from isocitrate
Step 1 of 2: Isocitrate lyase, gene ICL1, UniProt Q86ZF1, EC 4.1.3.1, 4.1.3.30
  D-threo-isocitrate = glyoxylate + succinate [RHEA:13245]
  (2S,3R)-3-hydroxybutane-1,2,3-tricarboxylate = pyruvate + succinate [RHEA:16809]
  Cofactors: Mg(2+)
  Location: Glyoxysome
